A compound

Properties
- Formula: C18H30O2
- Exact mass: 278.2246
- Mol weight: 278.43

Reactions
- Phosphatidylcholine + H2O <=> 1-Acyl-sn-glycero-3-phosphocholine + this compound (R07859, EC 3.1.1.4)
- Phosphatidylcholine + H2O <=> 2-Acyl-sn-glycero-3-phosphocholine + this compound (R07860, EC 3.1.1.32)
- this compound + Reduced acceptor + Oxygen <=> Stearidonic acid + Acceptor + 2 H2O (R07861, EC 1.14.19.-)
- this compound + Oxygen <=> 9(S)-HPOT (R07864, EC 1.13.11.12)
- this compound + Oxygen <=> 13(S)-HPOT (R07869, EC 1.13.11.12)
- (9Z,12Z,15Z)-Octadecatrienoyl-CoA + H2O <=> CoA + this compound (R08178, EC 3.1.2.2)
- this compound + Oxygen <=> (9R,10E,12Z,15Z)-9-Hydroperoxyoctadeca-10,12,15-trienoate (R09810, EC 1.13.11.61)
- this compound + Oxygen <=> (8E,10S,12Z,15Z)-10-Hydroperoxyoctadeca-8,12,15-trienoate (R10578, EC 1.13.11.77)
- this compound + Oxygen <=> 2(R)-HPOT (R12775, EC 1.13.11.92)

Pathways
- alpha-Linolenic acid metabolism (map00592)
- Biosynthesis of unsaturated fatty acids (map01040)
- Biosynthesis of plant secondary metabolites (map01060)
- Biosynthesis of plant hormones (map01070)
- Metabolic pathways (map01100)
- Biosynthesis of secondary metabolites (map01110)

Modules
- Jasmonic acid biosynthesis (M00113)

Classification
- Compounds with biological roles > Lipids > Fatty acids > Unsaturated fatty acids
- Lipids > FA  Fatty acyls > FA01 Fatty Acids and Conjugates > FA0103 Unsaturated fatty acids > Polyunsaturated fatty acids

This compound is (9Z,12Z,15Z)-Octadecatrienoic acid.
KEGG compound C06427
Also called: alpha-Linolenic acid; 9,12,15-Octadecatrienoic acid; Linolenate; alpha-Linolenate

Cross-references
- CAS: 463-40-1
- PubChem: 8662
- LIPIDMAPS: LMFA01030152
- KNApSAcK: C00007247
- PDB-CCD: LNL[PDBj]
- NIKKAJI: J5.773H
